Target: ELP1
Organism: Homo sapiens
Identifier: O95163
Protein name: Elongator complex protein 1

Regulation collected from pathway and interaction resources:
CHUK (Inhibitor of nuclear factor kappa-B kinase subunit alpha) acts on ELP1 [HPRD, InnateDB, NetPath, PhosphoPoint, SPIKE, Wang; PMID 9751059, 10094049, 10747026, 16713569]
IKBKB (Inhibitor of nuclear factor kappa-B kinase subunit beta) acts on ELP1 [HPRD, InnateDB, PhosphoPoint, SPIKE; PMID 9751059, 16713569]
MAP3K7 (Mitogen-activated protein kinase kinase kinase 7) acts on ELP1 [HPRD, InnateDB, NetPath, PhosphoPoint, SPIKE, Wang; PMID 10094049, 17145710]
MAPK8 (Mitogen-activated protein kinase 8) acts on ELP1 [HPRD, InnateDB, PhosphoPoint, SPIKE; PMID 12058026, 16713569]
DEPTOR+EEF1A1+MLST8+MTOR+PRR5+RICTOR complex activates ELP1 [SIGNOR; PMID 29925953]
MAP3K14 (Mitogen-activated protein kinase kinase kinase 14) acts on ELP1 [HPRD, InnateDB, PhosphoPoint; PMID 9751059]
MTOR (Serine/threonine-protein kinase mTOR) activates ELP1 [PhosphoSite, SIGNOR; PMID 29925953]
PLK2 (Serine/threonine-protein kinase PLK2) acts on ELP1 [PhosphoPoint, SPIKE; PMID 17145710]
HIF1A (Hypoxia-inducible factor 1-alpha) regulates transcription of ELP1 [HTRIdb; PMID 19828020]
Phosphorylation at Ser1174 by MTOR [PhosphoSite, SIGNOR; PMID 29925953]; EEF1A1 [SIGNOR; PMID 29925953]; DEPTOR [SIGNOR; PMID 29925953]; RICTOR [SIGNOR; PMID 29925953]; PRR5 [SIGNOR; PMID 29925953]; MLST8 [SIGNOR; PMID 29925953]
Binding partners, no direction known: BAG6 [HPRD, InnateDB, SPIKE; PMID 16169070, 16713569]; BARD1 [HPRD, InnateDB, SPIKE; PMID 15383276, 16713569]; CCT5 [HPRD, InnateDB, SPIKE; PMID 16169070]; CDKN2B [HPRD, InnateDB, SPIKE; PMID 16169070]; CSTF2 [HPRD, InnateDB, SPIKE; PMID 16169070, 16713569]; ELP1 [HINT, HPRD, InnateDB, Lit-BM-17, NetPath; PMID 18303054, 26261306, 38750017, 15383276, 14743216]; ELP2 [HINT, InnateDB; PMID 11714725, 11818576, 18303054, 25960406, 36617428, 38750017]; ELP3 [HINT, InnateDB, IntAct; PMID 11714725, 11818576, 18303054, 19185337, 22854966, 33961781, 36617428, 38750017]; HTT [HPRD, InnateDB, Lit-BM-17, SPIKE; PMID 15383276, 16713569]; MAN2A2 [HPRD, InnateDB, SPIKE; PMID 16169070]; MRPL42 [HPRD, SPIKE; PMID 16169070]; NDUFB9 [HPRD, InnateDB, SPIKE; PMID 16169070]; NFKBIA [CancerCellMap, HINT, HPRD, InnateDB, NetPath, SPIKE, Wang; PMID 14743216, 9751059, 17145710]; NIPSNAP3A [HPRD, InnateDB, SPIKE; PMID 16169070]; PBX2 [HPRD, InnateDB, SPIKE; PMID 14667819, 17145710]; PLP2 [HPRD, InnateDB, SPIKE; PMID 16169070]; SDHAF2 [HPRD, InnateDB, SPIKE; PMID 16169070]; SNAPIN [HPRD, InnateDB, Lit-BM-17, SPIKE; PMID 16169070, 23414517]; TAC3 [HPRD, InnateDB, SPIKE; PMID 16169070]; TTR [HPRD, InnateDB, Lit-BM-17, SPIKE; PMID 16169070, 21900206]; TXNDC9 [HPRD, InnateDB, SPIKE; PMID 16169070]

Intercellular roles and location: intracellular
NetPath pathways: Interleukin-1 (IL-1); Tumor necrosis factor (TNF) alpha
SignaLink pathways: Receptor tyrosine kinase